L-serine
Type: chemical
Organism: Homo sapiens
Identifier: CHEBI:17115

Curated causal relations that act on it:
PSPH (Phosphoserine phosphatase) up-regulates the quantity of L-serine (chemical) by chemical modification.
  Evidence (PMID 12213811; Homo sapiens, brain): Human phosphoserine phosphatase (HPSP) regulates the levels of glycine and d-serine, the putative co-agonists for the glycine site of the NMDA receptor in the brain.  Phosphoserine phosphatase (PSP)1 is an important enzyme in the phosphorylated pathway of serine biosynthesis, which contributes a major portion of the endogenous l-serine he enzymatic reaction of PSP is Mg2+-dependent and results in the dephosphorylation of phospho-l-serine with the formation of a phosphoenzyme intermediate, which is subsequently autodephosphorylated. The resulting product, l-serine, is not only a precursor for the biosynthesis of glycine but also an uncompetitive inhibitor for the enzymatic reaction of PSP

O-phosphonato-L-serine(2-) (small molecule) up-regulates the quantity of L-serine (chemical) as its precursor.
  Evidence (PMID 12213811; Homo sapiens, brain): Human phosphoserine phosphatase (HPSP) regulates the levels of glycine and d-serine, the putative co-agonists for the glycine site of the NMDA receptor in the brain.  Phosphoserine phosphatase (PSP)1 is an important enzyme in the phosphorylated pathway of serine biosynthesis, which contributes a major portion of the endogenous l-serine he enzymatic reaction of PSP is Mg2+-dependent and results in the dephosphorylation of phospho-l-serine with the formation of a phosphoenzyme intermediate, which is subsequently autodephosphorylated. The resulting product, l-serine, is not only a precursor for the biosynthesis of glycine but also an uncompetitive inhibitor for the enzymatic reaction of PSP

SFXN1 (Sideroflexin-1) up-regulates the quantity of L-serine (chemical) by relocalization.
  Evidence (PMID 30442778; Homo sapiens): SFXN1 is a mitochondrial serine transporter required for one-carbon metabolism.